Text mining of the figure suggests these Homo sapiens genes: FBP1, TPI1, GPD1, GPD2, PGK1, GPN2, GPN3

Caption: (a–e) Shown are the PPP and glycerol synthesis pathway (GSP) (a), along with activity motifs identified in four different conditions (b–e). Names in rectangles denote catalyzing enzyme; red denotes activation, green denotes repression; values denote the time of activation or repression onset. (b) Forward activation of the PPP and backward activation and funnel-same-time-activation of the GSP in response to a heat shock. (c) Forward-activation of PPP and backward-shutoff of GSP in response to menadione. (d) Forward activation of PPP and backward activation of GSP in response to diamide. (e) Forward shutoff and funnel-same-time forward shutoff in response to de-heating.
Paper: Activity motifs reveal principles of timing in transcriptional control of the yeast metabolic network. Gal Chechik, et al. Nat Biotechnol. ;26(11):1251-1259. PMC2651818, F3
Pathway figure: Activity motifs reveal principles of timing in transcriptional control of the yeast metabolic network
